Organism: Homo sapiens
Source: UniProt family, family

Members (6):
ADCYAP1, GCG, GHRH, GIP, SCT, VIP

Category: Glucagon